MNXR194640: reaction in the MetaNetX namespace

Reaction: L-arginyl-[protein] (MNXM1090164) + UDP-N-acetyl-alpha-D-glucosamine (MNXM1104529) = UDP (MNXM1102128) + N(omega)-(N-acetyl-beta-D-glucosaminyl)-L-arginyl-[protein] (MNXM1135058)
Not balanced or not checked.
Compounds:
- L-arginyl-[protein] (MNXM1090164; rheaG:10532)
- UDP-N-acetyl-alpha-D-glucosamine (MNXM1104529; chebi:57705), C17H25N3O17P2, charge -2, SMILES CC(=O)N[C@H]1[C@@H](OP(=O)([O-])OP(=O)([O-])OC[C@H]2O[C@@H](N3C=CC(=O)NC3=O)[C@H](O)[C@@H]2O)O[C@H](CO)[C@@H](O)[C@@H]1O
- UDP (MNXM1102128; chebi:58223), C9H11N2O12P2, charge -3, SMILES O=C1C=CN([C@@H]2O[C@H](COP(=O)([O-])OP(=O)([O-])[O-])[C@@H](O)[C@H]2O)C(=O)N1
- N(omega)-(N-acetyl-beta-D-glucosaminyl)-L-arginyl-[protein] (MNXM1135058; rheaG:17079)

The same reaction in each source database:
- Rhea 66632: L-arginyl-[protein] + UDP-N-acetyl-alpha-D-glucosamine = N(omega)-(N-acetyl-beta-D-glucosaminyl)-L-arginyl-[protein] + UDP + H(+)
